Octaketide bicyclic intermediate (cpd19618) in ModelSEED biochemistry

formula C16H13O5R, charge 0; SMILES *C(=O)CC(=O)Cc1cc2cccc(O)c2c(O)c1C(C)=O

KEGG C18353

Formed in:
- 7,9,12-Octaketide intermediate 3 <=> H2O + Octaketide bicyclic intermediate (rxn16154, EC 4.-.-.-)
Consumed in:
- NADPH + H+ + Octaketide bicyclic intermediate <=> NADP + (S)-Chiral alcohol (rxn16155, EC 1.1.1.-)
- NADPH + H+ + Octaketide bicyclic intermediate <=> NADP + (R)-Chiral alcohol (rxn16158, EC 1.1.1.-)